Organism: Pseudomonas aeruginosa PAO1
Location: Cytoplasmic
General function: tRNA wobble uridine modification, tRNA methylation, oxidation-reduction process, tRNA processing
Specific function: flavin adenine dinucleotide binding

Gene Ontology:
Function: flavin adenine dinucleotide binding
Process: tRNA wobble uridine modification; tRNA methylation; oxidation-reduction process; tRNA processing

Protein: glucose-inhibited division protein A GidA protein (gidA, PA5565)